Enzyme: N,N-dimethylformamidase
EC 3.5.1.56
Class: Hydrolases > Acting on carbon-nitrogen bonds, other than peptide bonds > In linear amides
Systematic name: N,N-dimethylformamide amidohydrolase
Also called: dimethylformamidase; DMFase

Reaction:
N,N-dimethylformamide + H2O = dimethylamine + formate

Reactions in KEGG:
N,N-Dimethylformamide + H2O <=> Dimethylamine + Formate (R02509)

Substrates:
N,N-dimethylformamide; H2O

Products:
dimethylamine; formate

Pathways:
Glyoxylate and dicarboxylate metabolism (map00630)
Metabolic pathways (map01100)

Comment:
An iron protein. Also acts on N-ethylformamide and N-methyl-formamide and, more slowly, on N,N-diethylformamide, N,N-dimethylacetamide and unsubstituted acyl amides.

Orthologs:
N,N-dimethylformamidase large subunit (dmfA2, K03418)
N,N-dimethylformamidase small subunit (dmfA1, K25305)

History:
EC 3.5.1.56 created 1989

References:
Schar HP et al. Purification and characterization of N,N-dimethylformamidase from Pseudomonas DMF 3/3. Eur J Biochem 158:469-75 (1986) PMID:3732281
